Relations of Homo sapiens RPL18AP16 in Comparative Toxicogenomics Database, through Pathway Commons

RPL18AP16 is affected by chloropicrin [PMID 26352163, 28476498]; temozolomide [PMID 31758290].